MetaCyc pathway class: Mandelate Degradation

ModelSEED biochemistry holds 22 reactions in this class.

Broader classes: Aromatic Compound Degradation; Degradation/Utilization/Assimilation

Pathways whose reactions all fall in this class (8):
- 2-hydroxypenta-2,4-dienoate degradation (4 reactions)
- 3-oxoadipate degradation (2 reactions)
- benzoate degradation I (aerobic) (2 reactions)
- catechol degradation I (meta-cleavage pathway) (7 reactions)
- catechol degradation III (ortho-cleavage pathway) (8 reactions)
- catechol degradation to β-ketoadipate (6 reactions)
- catechol degradation to 2-hydroxypentadienoate I (3 reactions)
- mandelate degradation I (5 reactions)